Coenzyme F420 biosynthesis in Halomicrobium mukohataei (strain ATCC 700874 / DSM 12286 / JCM 9738 / NCIMB 13541) (Haloarcula mukohataei)

Class: Cofactor biosynthesis

Member: 2-phospho-L-lactate guanylyltransferase, gene cofC (Hmuk_1414), UniProt C7P363, EC 2.7.7.68
  (2S)-2-phospholactate + GTP + H(+) = (2S)-lactyl-2-diphospho-5'-guanosine + diphosphate [RHEA:63424]
  Evidence for the pathway: by sequence model
